Organism: Escherichia coli K-12
EC: 2.3.1.-

Function
Involved in transferase activity, transferring acyl groups. Transfers myristate or laurate, activated on ACP, to the lipid IVA moiety of (KDO)2-(lauroyl)-lipid IVA. Decanoyl, palmitoyl, palmitoleoyl, and (R)-3-hydroxymyristoyl-ACP are poor acyl donors. Functions optimally after laurate incorporation by htrB has taken place. Acylates (KDO)2-(lauroyl)-lipid IVA about 100 times faster than (KDO)2-lipid IVA. Displays a preference for myristoyl-ACP over lauroyl-ACP.

Reactions catalysed
KDO2-(palmitoleoyl)-lipid IVA +  myristoyl-[acp] => KDO2-lipid A, cold adapted + a holo-[acyl-carrier protein]

Enzyme or complex: myristoyl-acyl carrier protein (ACP)-dependent acyltransferase (Lipid A biosynthesis (KDO)2-(lauroyl)-lipid IVA acyltransferase, msbB, UniProt P24205)